EC 3.2.1.B1: extracellular agarase (BRENDA) (part 3 of 3)
Reaction: hydrolysis of 1,3-beta-D-galactosidic linkages in agarose, giving the octamer as the predominant product

Protein in Acinetobacter junii PS12B: studied in [Leema Roseline 2018, Leema Roseline 2016]
Substrates and products in Acinetobacter junii PS12B: agar + H2O -> neoagarotriose + neoagarohexaose + neoagaroheptaose [Leema Roseline 2018]; seaweed + H2O -> ? [Leema Roseline 2018]; agar + H2O -> ? [Leema Roseline 2016]; carrageenan + H2O -> ? [Leema Roseline 2016]

Protein in Streptomyces lavendulae: studied in [Wu 2017]
Substrates and products in Streptomyces lavendulae: agar + H2O -> ? [Wu 2017]
Localisation in Streptomyces lavendulae: extracellular [Wu 2017]
Source tissue in Streptomyces lavendulae: culture condition:agar-grown cell [Wu 2017]
Names used in Streptomyces lavendulae: NifU [Wu 2017]

Protein in Pseudoalteromonas hodoensis H7T: DSM25967T [Chi 2014a]
Natural substrates and products in Pseudoalteromonas hodoensis H7T: agarose + H2O -> neoagarotetraose + neoagarohexaose + neoagarooctaose (product: neoagarotetraose and neoagarohexaose are main products, while neoagarooctaose is a minor product) [Chi 2014a]
Substrates and products in Pseudoalteromonas hodoensis H7T: 4-nitrophenyl alpha-D-galactopyranoside + H2O -> 4-nitrophenol + alpha-D-galactopyranose (negligible activity) [Chi 2014a]; 4-nitrophenyl beta-D-galactopyranoside + H2O -> 4-nitrophenol + beta-D-galactopyranose (strong hydrolytic activity) [Chi 2014a]

Protein in Bacillus sp. (in: Bacteria) BI-3: studied in [Li 2014]
Natural substrates and products in Bacillus sp. (in: Bacteria) BI-3: agarose + H2O -> neoagarobiose + neoagarohexaose + neoagarotetraose (product: neoagarobiose is the main product) [Li 2014]
Substrates and products in Bacillus sp. (in: Bacteria) BI-3: neoagarohexaitol + H2O -> ? (the enzyme the cleaves the beta-1,4 linkage near a sugar alcohol in neoagarohexaitol) [Li 2014]; neoagarohexaose + H2O -> neoagarotetraose + neoagarobiose [Li 2014]

Protein in Cellvibrio sp. KY-YJ-3: studied in [Rhee 2010]
Substrates and products in Cellvibrio sp. KY-YJ-3: agarose + H2O -> neoagarobiose + neoagarotetraose + neoagarohexaose (the enzyme cleaves the beta-1,4-linkage in agarose to produce neoagarooligosaccharides mainly composed of neoagarobiose, neoagarotetraose, and neoagarohexaose; product: main products) [Rhee 2010]; the purified enzyme fails to hydrolyze carboxymethylcellulose, dextran, soluble starch, pectin, and polygalacturonic acid [Rhee 2010]

Protein in Thalassotalea agarivorans BCRC 17492: agaB1 (U3GSN9) [Liang 2014]
Natural substrates and products in Thalassotalea agarivorans BCRC 17492: agar + H2O -> neoagarobiose + neoagarotetraose + neoagarohexaose (100% activity towards biological agar. The relative activities to agarose for electrophoresis, edible agar and low-melting agar are 75.9, 70.9 and 49.3%, respectively; product: neoagarobiose is the main product) [Liang 2014]
Substrates and products in Thalassotalea agarivorans BCRC 17492: does not hydrolyze lambda-carrageenan, kappa-carrageenan and, iota-carrageenan [Liang 2014]

Protein in Agarivorans albus OAY02: studied in [Yang 2014]
Natural substrates and products in Agarivorans albus OAY02: agarose + H2O -> neoagarobiose + neoagarotetraose (product: products of isoform agarase-b) [Yang 2014]; agarose + H2O -> neoagarobiose + neoagarotetraose + neoagarohexaose (product: products of isoform agarase-a) [Yang 2014]

Protein in Bacillus subtilis WB800N: studied in [Li 2019]
Substrates and products in Bacillus subtilis WB800N: agarose + H2O -> neoagarohexaose + neoagarotetraose [Li 2019]; Gracilaria lemaneiformis + H2O -> neoagarohexaose + neoagarotetraose [Li 2019]

Protein in Vibrio sp. F-6: studied in [Fu 2008]
Substrates and products in Vibrio sp. F-6: agarose + H2O -> neoagarooctaose + neoagarohexaose (product: main hydrolysates of agarose by agarase AG-b are neoagarooctaose (30%) and neoagarohexaose (67%)) [Fu 2008]

Protein in Catenovulum agarivorans YM01T: T1WFD0 [Cui 2014]
Natural substrates and products in Catenovulum agarivorans YM01T: agarose + H2O -> neoagarotetraose + neoagarohexaose + neoagarooctaose + neoagarodecaose (product: neoagarotetraose and neoagarohexaose are the main products) [Cui 2014]

Protein in Streptomyces lavendulae UN-8: studied in [Wu 2017]
Substrates and products in Streptomyces lavendulae UN-8: agar + H2O -> ? [Wu 2017]

Protein in Microbulbifer sp. CMC-5 (MTCC 9889): studied in [Jonnadula 2011]

References:
[Fu 2008] Fu, W.; Han, B.; Duan, D.; Liu, W.; Wang, C. Purification and characterization of agarases from a marine bacterium Vibrio sp. F-6 (2008), J. Ind. Microbiol. Biotechnol., 35, 915-922.
[Jonnadula 2011] Jonnadula, R.; Ghadi, S. Purification and characterization of beta-agarase from seaweed decomposing bacterium Microbulbifer sp. strain CMC-5 (2011), Biotechnol. Bioprocess Eng., 16, 513-519.
[Rhee 2010] Rhee, Y.J.; Han, C.R.; Kim, W.C.; Jun, D.Y.; Rhee, I.K.; Kim, Y.H. Isolation of a novel freshwater agarolytic Cellvibrio sp. KY-YJ-3 and characterization of its extracellular beta-agarase (2010), J. Microbiol. Biotechnol., 20, 1378-1385.
[Chi 2014a] Chi, W.J.; Park, J.S.; Kang, D.K.; Hong, S.K. Production and characterization of a novel thermostable extracellular agarase from Pseudoalteromonas hodoensis newly isolated from the West Sea of South Korea (2014), Appl. Biochem. Biotechnol., 173, 1703-1716.
[Liang 2014] Liang, S.; Chen, Y.; Chen, Y.; Chiu, S.; Liaw, L. Characterization and overexpression of a novel beta-agarase from Thalassomonas agarivorans (2014), J. Appl. Microbiol., 116, 563-572.
[Li 2014] Li, J.; Sha, Y.; Seswita-Zilda, D.; Hu, Q.; He, P. Purification and characterization of thermostable agarase from Bacillus sp. BI-3, a thermophilic bacterium isolated from hot spring (2014), J. Microbiol. Biotechnol., 24, 19-25.
[Cui 2014] Cui, F.; Dong, S.; Shi, X.; Zhao, X.; Zhang, X.H. Overexpression and characterization of a novel thermostable beta-agarase YM01-3, from marine bacterium Catenovulum agarivorans YM01(T) (2014), Mar. Drugs, 12, 2731-2747.
[Yang 2014] Yang, M.; Mao, X.; Liu, N.; Qiu, Y.; Xue, C. Purification and characterization of two agarases from Agarivorans albus OAY02 (2014), Process Biochem., 49, 905-912.
[Leema Roseline 2018] Leema Roseline, T.; Sachindra, N.M. Purification and characterization of agarase from marine bacteria Acinetobacter sp. PS12B and its use for preparing bioactive hydrolysate from agarophyte red seaweed Gracilaria verrucosa (2018), Appl. Biochem. Biotechnol., 186, 66-84 .
[Leema Roseline 2016] Leema Roseline, T.; Sachindra, N. Characterization of extracellular agarase production by Acinetobacter junii PS12B, isolated from marine sediments (2016), Biocatal. Agricult. Biotechnol., 6, 219-226 .
[Li 2019] Li, L.; Qu, W.; Jin, M.; Di, W.; Zeng, R. Extracellular expression of agarase rAgaM1 in Bacillus subtilis and its ability for neoagaro-oligosaccharide production (2019), J. Basic Microbiol., 59, 359-367 .
[Wu 2017] Wu, H.; Chen, G.; Bian, Y.; Zeng, W.; Sun, B.; Liang, Z. Identification and characterization of a new agar-degrading strain with the novel properties of saccharides inhibition and nitrogen fixation (2017), J. Microbiol., 55, 475-482 .